Pathway figure: Alternative Pathway Therapy for Urea Cycle Disorders (UCD)
Paper: Clinical, Biochemical, and Molecular Spectrum of Hyperargininemia Due to Arginase I Deficiency. Fernando Scaglia, et al. Am J Med Genet C Semin Med Genet. ;0(2):113-120. PMC4052756, F2
